Alk-2-enal
KEGG compound C15597

Reactions:
  n-Alkanal + NAD+ <=> Alk-2-enal + NADH + H+ (R07349, EC 1.3.1.74)
  n-Alkanal + NADP+ <=> Alk-2-enal + NADPH + H+ (R07350, EC 1.3.1.102, 1.3.1.74)

Comment:
  Generic compound in reaction hierarchy

Cross-references:
  PubChem: 17396589
